Curated chemical-gene interactions, Comparative Toxicogenomics Database
Organism: Danio rerio

The compound results in decreased expression of mRNA:
- gata4 (PMID 25727789)

The compound results in increased expression of mRNA:
- nkx2-5 (PMID 25727789)

Effects on cell and tissue processes:
- the compound results in increased embryo development, in Embryo, Nonmammalian, Yolk Sac (PMID 25727789)
- the compound affects regulation of heart rate, in Embryo, Nonmammalian (PMID 25727789)
- the compound results in increased swim bladder maturation, in Embryo, Nonmammalian (PMID 25727789)

Compound: ponceau MX (MeSH C015476)
